ptn (ZFIN:ZDB-GENE-030624-1)
GO-CAM causal activity model. Organism: Danio rerio.

Annotated activities:
- ptn has growth factor activity [mutant phenotype: PMID 15358204]
- ptn acts causally upstream of or within nervous system development [mutant phenotype: PMID 15358204]